MNXR178224: RXN-11356.d

Reaction: 7,9,9'-tri-cis-neurosporene + Acceptor + 2 H2O = 9,9'-di-cis-zeta-carotene + a reduced two electron carrier + O2
Not balanced or not checked.
Compounds:
- 7,9,9'-tri-cis-neurosporene (MNXM1370533; chebi:62463), C40H58, charge 0, SMILES CC(C)=CCC/C(C)=C/C=C\C(C)=C/C=C/C(C)=C/C=C/C=C(C)/C=C/C=C(/C)CC/C=C(\C)CCC=C(C)C
- Acceptor (MNXM8975; keggC:C00028)
- H2O (WATER; mnx:WATER), H2O, charge 0, SMILES [H]O[H]
- 9,9'-di-cis-zeta-carotene (MNXM2796; chebi:48716), C40H60, charge 0, SMILES CC(C)=CCC/C(C)=C/CC/C(C)=C\C=C\C(C)=C\C=C\C=C(C)\C=C\C=C(\C)CC/C=C(\C)CCC=C(C)C
- a reduced two electron carrier (MNXM36; metacycM:Donor-H2), H4*, charge 0, SMILES [H][*]([H])([H])[H]
- O2 (MNXM735438; chebi:15379), O2, charge 0, SMILES O=O
EC numbers: 1.3.5.6 (9,9'-di-cis-zeta-carotene desaturase)

The same reaction in each source database:
- ModelSEED rxn28189 (RXN-11356.d): O2 + 9,9'-Di-cis-zeta-carotene + Donor-H2 = 2 H2O + 7,9,9'-tricis-Neurosporene + Acceptor
